Pathway figure: ER signaling mechanisms
Paper: Estrogen receptors and the aging brain. Silvia Maioli, et al. Essays Biochem. 2021 Nov;65(6):913-925. PMC8628183, F1
Text mining of the figure suggests these Homo sapiens genes: TF, SRC, GPER1

Caption: (A) Classical genomic signaling. E2 binds ER in the cytoplasm or in the nucleus to mediate translocation, dimerization, and association of ERs to gene regulatory regions known as estrogen response elements (EREs). (B) Indirect genomic signaling (non-classical activation). Binding of growth factors (GFs) to growth factor receptors (GFRs) such as IGF-1R can activate PI3K and MAPK signaling pathways that in turn can phosphorylate ERs in the cytoplasm. The phosphorylated ERs translocate to the nucleus where they tether with other transcription factors on non-ERE sites (i.e. transcription factor response elements, TFREs) to modulate transcription of genes lacking EREs. The phosphorylated ER can also dimerize with ligand-bound ER to further modulate transcription or (C) bind to EREs in the absence of ligands to mediate gene-transcription. (D) Non-genomic signaling. E2 can bind to ERs in the cytoplasm (or at the plasma membrane) which directly interact with Src that modulates PI3K and MAPK signaling. In addition, E2 can bind the membrane bound GPER1 which also modulates kinase activations, either in a Src-mediated way or by stimulating adenylyl cyclase and cAMP production, which in turn can modulate different transcription factor activations, as well as phosphorylation of Ca2+ channels and influx of Ca2+. E2 binding to GPER1 can also activate the phospholipase C (PLC) pathway and mobilization of intracellular Ca2+ stores. This Ca2+ mobilization results in rapid non-genomic effects, adapting the cell to immediate responses, whereas the genomic signaling is slower, adapting the cell to long-term effects.
